EC 1.1.1.370: scyllo-inositol 2-dehydrogenase (NAD+) (BRENDA)
Synonyms: DegA, IgdA, IolX, LgdA, NAD+-dependent SI dehydrogenase, Pl-scyllo-IDH, scyllo-inositol dehydrogenase, yisS
BRENDA pathways: Entner Doudoroff pathway
KEGG pathways: Microbial metabolism in diverse environments; Pentose phosphate pathway
MetaCyc pathways: myo-, chiro- and scyllo-inositol degradation

Protein:
- iolX (P40332); Bacillus subtilis, Bacillus subtilis 168 [Morinaga 2010, Kang 2017]
- lgdA (K7ZP76); Paracoccus laeviglucosivorans [Fukano 2018]

Natural substrates and products:
- L-epi-2-inosose + NADH + H+ <=> myo-inositol + NAD+; Paracoccus laeviglucosivorans [Fukano 2018]
- myo-inositol + NAD+ <=> L-epi-2-inosose + NADH + H+; Paracoccus laeviglucosivorans [Fukano 2018]
- scyllo-inositol + NAD+ -> 2,4,6/3,5-pentahydroxycyclohexanone + NADH + H+; Bacillus subtilis, Bacillus subtilis 168 [Kang 2017]
- scyllo-inositol + NAD+ <=> 2,4,6/3,5-pentahydroxycyclohexanone + NADH + H+; Paracoccus laeviglucosivorans [Fukano 2018]
- scyllo-inositol + NAD+ <=> 2,4,6/3,5-pentahydroxycyclohexanone + NADH + H+ (the enzyme is part of a scyllo-inositol degradation pathway leading to acetyl-CoA); Bacillus subtilis, Bacillus subtilis 168 [Morinaga 2010]

Substrates and products:
- the enzyme performs also reversible L-glucose oxidation, structural basis and kinetics, overview. Substrate binding structures, detailed overview. Pl-scyllo-IDH has a different regioselectivity compared to myo-IDH toward myo-inositol; Paracoccus laeviglucosivorans [Fukano 2018]
- scyllo-inositol + NAD+ <=> 2,4,6/3,5-pentahydroxycyclohexanone + NADH + H+ (no activity with NADP+; product: 2,4,6/3,5-pentahydroxycyclohexanone i.e. (2R,3S,4s,5R,6S)-2,3,4,5,6-pentahydroxycyclohexanone i.e. scyllo-inosose); Bacillus subtilis, Bacillus subtilis 168 [Morinaga 2010]
- scyllo-inositol + NAD+ <=> scyllo-inosose + NADH + H+; Bacillus subtilis, Bacillus subtilis 168 [Morinaga 2010]
- scyllo-inosose + NADH + H+ <=> scyllo-inositol + NAD+; Bacillus subtilis, Bacillus subtilis 168 [Morinaga 2010]

Cofactors:
- cofactor binding mode and structure analysis, overview; Paracoccus laeviglucosivorans [Fukano 2018]
- no activity with NADP+; Bacillus subtilis [Morinaga 2010]
- NAD+; Bacillus subtilis, Paracoccus laeviglucosivorans [Morinaga 2010, Kang 2017, Fukano 2018]
- NAD+ (no activity with NADP+); Bacillus subtilis [Morinaga 2010]
- NADH; Bacillus subtilis, Paracoccus laeviglucosivorans [Morinaga 2010, Kang 2017, Fukano 2018]

KM:
- Michaelis-Menten kinetics; Paracoccus laeviglucosivorans [Fukano 2018]
- 0.019 mM for NADH (pH 7.5, 37°C); Bacillus subtilis [Morinaga 2010]
- 0.15 mM for NAD+ (pH 7.5, 37°C); Bacillus subtilis [Morinaga 2010]
- 154 mM for scyllo-Inositol (pH 9.0, 25°C, recombinant mutant H318A); Paracoccus laeviglucosivorans [Fukano 2018]
- 17.1 mM for scyllo-Inositol (pH 7.5, 37°C); Bacillus subtilis [Morinaga 2010]
- 2.85 mM for 2,4,6/3,5-pentahydroxycyclohexanone (pH 7.5, 37°C); Bacillus subtilis [Morinaga 2010]
- 2.85 mM for scyllo-inosose (pH 7.5, 37°C); Bacillus subtilis [Morinaga 2010]
- 3.7 mM for scyllo-Inositol (pH 9.0, 25°C, recombinant wild-type enzyme); Paracoccus laeviglucosivorans [Fukano 2018]
- 40.3 mM for L-epi-2-inosose (pH 6.0, 25°C, recombinant wild-type enzyme); Paracoccus laeviglucosivorans [Fukano 2018]
- 40.6 mM for scyllo-Inositol (pH 9.0, 25°C, recombinant mutant R178A); Paracoccus laeviglucosivorans [Fukano 2018]
- 53.3 mM for myo-inositol (pH 9.0, 25°C, recombinant wild-type enzyme); Paracoccus laeviglucosivorans [Fukano 2018]

kcat:
- 1.43 s-1 for scyllo-Inositol (pH 9.0, 25°C, recombinant mutant H318A); Paracoccus laeviglucosivorans [Fukano 2018]
- 11.75 s-1 for scyllo-Inositol (pH 9.0, 25°C, recombinant wild-type enzyme); Paracoccus laeviglucosivorans [Fukano 2018]
- 75 s-1 for L-epi-2-inosose (pH 6.0, 25°C, recombinant wild-type enzyme); Paracoccus laeviglucosivorans [Fukano 2018]
- 8.1 s-1 for scyllo-Inositol (pH 9.0, 25°C, recombinant mutant R178A); Paracoccus laeviglucosivorans [Fukano 2018]
- 9.53 s-1 for myo-inositol (pH 9.0, 25°C, recombinant wild-type enzyme); Paracoccus laeviglucosivorans [Fukano 2018]

kcat/KM:
- 0.0093 mM-1 s-1 for scyllo-Inositol (pH 9.0, 25°C, recombinant mutant H318A); Paracoccus laeviglucosivorans [Fukano 2018]
- 0.18 mM-1 s-1 for myo-inositol (pH 9.0, 25°C, recombinant wild-type enzyme); Paracoccus laeviglucosivorans [Fukano 2018]
- 0.2 mM-1 s-1 for scyllo-Inositol (pH 9.0, 25°C, recombinant mutant R178A); Paracoccus laeviglucosivorans [Fukano 2018]
- 1.86 mM-1 s-1 for L-epi-2-inosose (pH 6.0, 25°C, recombinant wild-type enzyme); Paracoccus laeviglucosivorans [Fukano 2018]
- 3.18 mM-1 s-1 for scyllo-Inositol (pH 9.0, 25°C, recombinant wild-type enzyme); Paracoccus laeviglucosivorans [Fukano 2018]

Function:
- in addition to the conserved catalytic residues (Lys106, Asp191, and His195), another residue, His318, located in the loop region of the adjacent subunit, is involved in substrate recognition. The Arg178 residue located in the flexible loop at the entrance of the catalytic site is also involved in substrate recognition, and plays an important role in accepting both L-glucose and inositols as substrates. The corresponding distances in the myo-inositol and scyllo-inosose complexes are 2.8 A and 3.1 A, respectively, and the relative positions of NAD+ and the inositols are the same as those seen in the lactone complex; Paracoccus laeviglucosivorans [Fukano 2018]
- evolution (the enzyme belongs to the glucose-fructose oxidase/inositol dehydrogenase/microbial rhizopine-catabolizing (GFO/IDH/MocA) family); Paracoccus laeviglucosivorans [Fukano 2018]
- malfunction (inactivation of iolX impairs growth with scyllo-inositol as the carbon source); Bacillus subtilis [Morinaga 2010]
- metabolism (scyllo-inositol dehydrogenase is involved in the first step in the pathway that oxidizes L-glucose to produce L-glucono-1,5-lactone with concomitant reduction of NAD+ dependent manner); Paracoccus laeviglucosivorans [Fukano 2018]
- metabolism (the enzyme is involved in the inositol metabolic pathway in Bacillus subtilis, organization of the relevant genes, overview); Bacillus subtilis [Kang 2017]
- physiological function (Bacillus subtilis is able to utilize at least three inositol stereoisomers as carbon sources, myo-, scyllo-, and D-chiro-inositol (MI, SI, and DCI, respectively). NAD+-dependent SI dehydrogenase is responsible for SI catabolism. IolQ is a transcriptional repressor of iolX. Expression of gene iolQ is required to regulate gene iolX transcription in response to scyllo-inositol, identification of the two IolQ-binding sites within the iolX promoter region); Bacillus subtilis [Kang 2017]
- physiological function (the enzyme is part of a scyllo-inositol degradation pathway leading to acetyl-CoA); Bacillus subtilis [Morinaga 2010]

Expression:
- down-regulated (gene iolQ encodes a repressor of the iolX transcription, gene iolQ is organized in an operon immediately upstream of iolX, the repressor binds to the promoter region of iolX); Bacillus subtilis [Kang 2017]
- up-regulated (enzyme is prominently expressed when Bacillus subtilis is grown on medium containing scyllo-inositol); Bacillus subtilis [Morinaga 2010]
- up-regulated (induced during growth on scyllo-inositol); Bacillus subtilis [Morinaga 2010]
- up-regulated (myo- and scyllo-inositol are intracellular inducers of gene iolX, but they fail to antagonize DNA binding of IolQ in in vitro experiments); Bacillus subtilis [Kang 2017]

Source tissue:
- culture condition:scyllo-inositol-grown cell; Bacillus subtilis [Morinaga 2010]

Variants:
- construction of an iolX disruption mutant strain BFS3018 from wild-type strain 168; Bacillus subtilis [Kang 2017]
- D191A (site-directed mutagenesis); Paracoccus laeviglucosivorans [Fukano 2018]
- H195A (site-directed mutagenesis); Paracoccus laeviglucosivorans [Fukano 2018]
- H318A (site-directed mutagenesis, the kcat value for scyllo-inositol decreases resulting in a very weak activity compared to wild-type enzyme); Paracoccus laeviglucosivorans [Fukano 2018]
- K106A (site-directed mutagenesis); Paracoccus laeviglucosivorans [Fukano 2018]
- R178A (site-directed mutagenesis, the mutation increases the Km value by 10fold compared to wild-type and decreases the kcat value for scyllo-inositol as a substrate, the mutant shows reduced activity); Paracoccus laeviglucosivorans [Fukano 2018]

Subunits:
- one Pl-scyllo-IDH subunit contains two domains. The N-terminal domain adopted a Rossmann fold motif for the binding of NAD+, and the C-terminal domain bound substrate. The C-terminal domain contains a large beta-sheet composed of 8 parallel and anti-parallel beta-strands. A long loop extending from G303-G321 is found here to be a characteristic feature of Pl-scyllo-IDH. This loop is involved in subunit interactions, as well as substrate recognition in the adjacent subunit, as described below. Other interactions involved in oligomer formation are mainly mediated by the 8-stranded beta-sheet in the C-terminal domain; Paracoccus laeviglucosivorans [Fukano 2018]
- homotetramer (crystal structure analysis); Paracoccus laeviglucosivorans [Fukano 2018]

pH optimum:
- 6 (NADH oxidation); Paracoccus laeviglucosivorans [Fukano 2018]
- 7.5 (assay at); Bacillus subtilis [Morinaga 2010]
- 9 (NAD+ reduction); Paracoccus laeviglucosivorans [Fukano 2018]

Temperature optimum:
- 25 °C (assay at); Paracoccus laeviglucosivorans [Fukano 2018]
- 37 °C (assay at); Bacillus subtilis [Morinaga 2010]

Crystal structure:
- purified His-tagged wild-type and selenomethionine-labeled enzyme in apoform and in a ternary complex with NAD+ and L-glucono-1,5-lactone, and in complex with myo-inositol and scyllo-inosose, hanging-drop vapor-diffusion method, mixing of 0.002 ml of protein solution with 0.02 ml of reservoir solution containing 0.1 M sodium acetate pH 4.8, and 12% PEG 3350, 20°C, crystals are soaked for one minute with 25 mM of NAD+ and 100 mM substrate in the reservoir solution, X-ray diffraction structure deteramintion and analysis at 1.75-2.3 A resolution, the structures complexed with myo-inositol/NAD+ and scyllo-inosose/NAD+ are solved at 2.3 A and 2.0 A resolution, respectively. Molecular replacement using the Se-Met-structure as the search model, modeling. The crystal is soaked with L-glucose and the resulting structure is determined; Paracoccus laeviglucosivorans [Fukano 2018]

Cloning:
- expression in Escherichia coli as a C-terminally His6-tagged fusion protein; Bacillus subtilis [Morinaga 2010]
- gene iolX; Bacillus subtilis [Kang 2017]
- gene lgdA, phylogenetic analysis and tree, recombinant expression of His-tagged enzyme in Escherichia coli strains BL21(DE3) or B834(DE3), the latter results in expression of a selenomethionine-labeled enzyme; Paracoccus laeviglucosivorans [Fukano 2018]

Purification:
- recombinant His-tagged enzyme from Escherichia coli strain BL21(DE3) by nickel affinity chromatography, dialysis, and ultrafiltration; Paracoccus laeviglucosivorans [Fukano 2018]

Names used:
- DegA; Bacillus subtilis [Kang 2017]
- IgdA; Paracoccus laeviglucosivorans [Fukano 2018]
- IolX; Bacillus subtilis [Morinaga 2010, Kang 2017]
- LgdA; Paracoccus laeviglucosivorans [Fukano 2018]
- NAD+-dependent SI dehydrogenase; Bacillus subtilis [Kang 2017]
- Pl-scyllo-IDH; Paracoccus laeviglucosivorans [Fukano 2018]
- scyllo-inositol dehydrogenase; Paracoccus laeviglucosivorans [Fukano 2018]
- yisS (formeryl, gene name); Bacillus subtilis [Morinaga 2010]

References:
[Morinaga 2010] Morinaga, T.; Ashida, H.; Yoshida, K. Identification of two scyllo-inositol dehydrogenases in Bacillus subtilis (2010), Microbiology, 156, 1538-1546.
[Kang 2017] Kang, D.; Michon, C.; Morinaga, T.; Tanaka, K.; Takenaka, S.; Ishikawa, S.; Yoshida, K. Bacillus subtilis IolQ (DegA) is a transcriptional repressor of iolX encoding NAD+-dependent scyllo-inositol dehydrogenase (2017), BMC Microbiol., 17, 154 .
[Fukano 2018] Fukano, K.; Ozawa, K.; Kokubu, M.; Shimizu, T.; Ito, S.; Sasaki, Y.; Nakamura, A.; Yajima, S. Structural basis of L-glucose oxidation by scyllo-inositol dehydrogenase implications for a novel enzyme subfamily classification (2018), PLoS ONE, 13, e0198010 .